Regulon: toe2 regulon
Species: Schizosaccharomyces pombe
Database: Gene Ontology annotations (PomBase)
Regulator gene: SPAC139.03, protein toe2

Activated targets (1):
- SPOM_SPBC3H7.05C (SPBC3H7.05c), uncharacterized protein: target of DNA-binding transcription activator activity, RNA polymerase II-specific, mutant phenotype, PMID 23695302

Targets with no stated sign (64):
- pma1 (SPAC1071.10c), P3-type proton ATPase Pma1: target of RNA polymerase II cis-regulatory region sequence-specific DNA binding, high-throughput direct assay, PMID 40015273
- gwt1 (SPAC144.10c), glucosaminyl-phosphotidylinositol O-acyltransferase: target of RNA polymerase II cis-regulatory region sequence-specific DNA binding, high-throughput direct assay, PMID 40015273
- SPOM_SPAC17A2.10C (SPAC17A2.10c), uncharacterized protein: target of RNA polymerase II cis-regulatory region sequence-specific DNA binding, high-throughput direct assay, PMID 40015273
- SPOM_SPAC17A2.11 (SPAC17A2.11), uncharacterized protein: target of RNA polymerase II cis-regulatory region sequence-specific DNA binding, high-throughput direct assay, PMID 40015273
- rrp1 (SPAC17A2.12), ATP-dependent DNA helicase: target of RNA polymerase II cis-regulatory region sequence-specific DNA binding, high-throughput direct assay, PMID 40015273
- SPOM_SPAC186.02C (SPAC186.02c), hydroxyacid dehydrogenase: target of RNA polymerase II cis-regulatory region sequence-specific DNA binding, high-throughput direct assay, PMID 40015273
- SPOM_SPAC186.08C (SPAC186.08c), L-lactate dehydrogenase: target of RNA polymerase II cis-regulatory region sequence-specific DNA binding, high-throughput direct assay, PMID 40015273
- plb1 (SPAC1A6.04c), lysophospholipase 1: target of RNA polymerase II cis-regulatory region sequence-specific DNA binding, high-throughput direct assay, PMID 40015273
- SPOM_SPAC22F8.03C (SPAC22F8.03c), uncharacterized protein: target of RNA polymerase II cis-regulatory region sequence-specific DNA binding, high-throughput direct assay, PMID 40015273
- sty1 (SPAC24B11.06c), mitogen-activated protein kinase Sty1: target of RNA polymerase II cis-regulatory region sequence-specific DNA binding, high-throughput direct assay, PMID 40015273
- loz1 (SPAC25B8.19c), zf-C2H2 type transcription factor: target of RNA polymerase II cis-regulatory region sequence-specific DNA binding, high-throughput direct assay, PMID 40015273
- SPOM_SPAC27D7.11C (SPAC27D7.11c), But2 family protein: target of RNA polymerase II cis-regulatory region sequence-specific DNA binding, high-throughput direct assay, PMID 40015273
- mug155 (SPAC27E2.04c), protein mug155: target of RNA polymerase II cis-regulatory region sequence-specific DNA binding, high-throughput direct assay, PMID 40015273
- SPOM_SPAC27E2.12 (SPAC27E2.12), uncharacterized protein: target of RNA polymerase II cis-regulatory region sequence-specific DNA binding, high-throughput direct assay, PMID 40015273
- sec21 (SPAC57A7.10c), coatomer gamma subunit Sec21: target of RNA polymerase II cis-regulatory region sequence-specific DNA binding, high-throughput direct assay, PMID 40015273
- mip1 (SPAC57A7.11), WD repeat-containing protein: target of RNA polymerase II cis-regulatory region sequence-specific DNA binding, high-throughput direct assay, PMID 40015273
- SPOM_SPAC683.03 (SPAC683.03), uncharacterized protein: target of RNA polymerase II cis-regulatory region sequence-specific DNA binding, high-throughput direct assay, PMID 40015273
- SPOM_SPAC688.12C (SPAC688.12c), uncharacterized protein: target of RNA polymerase II cis-regulatory region sequence-specific DNA binding, high-throughput direct assay, PMID 40015273
- scn3 (SPAC688.13), TatD DNase family Scn1: target of RNA polymerase II cis-regulatory region sequence-specific DNA binding, high-throughput direct assay, PMID 40015273
- yhb1 (SPAC869.02c), nitric oxide dioxygenase: target of RNA polymerase II cis-regulatory region sequence-specific DNA binding, high-throughput direct assay, PMID 40015273
- atd1 (SPAC9E9.09c), aldehyde dehydrogenase: target of RNA polymerase II cis-regulatory region sequence-specific DNA binding, high-throughput direct assay, PMID 40015273
- SPOM_SPACUNK4.15 (SPACUNK4.15), 2',3'-cyclic-nucleotide 3'-phosphodiesterase: target of RNA polymerase II cis-regulatory region sequence-specific DNA binding, high-throughput direct assay, PMID 40015273
- SPOM_SPBC1289.14 (SPBC1289.14), adducin: target of RNA polymerase II cis-regulatory region sequence-specific DNA binding, high-throughput direct assay, PMID 40015273
- fhn1 (SPBC1685.13), eisosome assembly protein Fhn1: target of RNA polymerase II cis-regulatory region sequence-specific DNA binding, high-throughput direct assay, PMID 40015273
- SPOM_SPBC1685.17 (SPBC1685.17), uncharacterized protein: target of RNA polymerase II cis-regulatory region sequence-specific DNA binding, high-throughput direct assay, PMID 40015273
- SPOM_SPBC31A8.02 (SPBC31A8.02), pseudo: target of RNA polymerase II cis-regulatory region sequence-specific DNA binding, high-throughput direct assay, PMID 40015273
- nep2 (SPBC32H8.02c), NEDD8 protease Nep2: target of RNA polymerase II cis-regulatory region sequence-specific DNA binding, high-throughput direct assay, PMID 40015273
- SPOM_SPBC32H8.15 (SPBC32H8.15), uncharacterized protein: target of RNA polymerase II cis-regulatory region sequence-specific DNA binding, high-throughput direct assay, PMID 40015273
- osh42 (SPBC354.07c), oxysterol binding protein: target of RNA polymerase II cis-regulatory region sequence-specific DNA binding, high-throughput direct assay, PMID 40015273
- SPOM_SPBC36.01C (SPBC36.01c), spermidine family transporter: target of RNA polymerase II cis-regulatory region sequence-specific DNA binding, high-throughput direct assay, PMID 40015273
- SPOM_SPBC36.02C (SPBC36.02c), spermidine family transporter: target of RNA polymerase II cis-regulatory region sequence-specific DNA binding, high-throughput direct assay, PMID 40015273
- mfs3 (SPBC36.03c), spermidine family transporter: target of RNA polymerase II cis-regulatory region sequence-specific DNA binding, high-throughput direct assay, PMID 40015273
- but2 (SPBC3D6.02), But2 family protein But2: target of RNA polymerase II cis-regulatory region sequence-specific DNA binding, high-throughput direct assay, PMID 40015273
- SPOM_SPBC530.15C (SPBC530.15c), spermidine family transporter: target of RNA polymerase II cis-regulatory region sequence-specific DNA binding, high-throughput direct assay, PMID 40015273
- met6 (SPBC56F2.11), homoserine O-acetyltransferase Met6: target of RNA polymerase II cis-regulatory region sequence-specific DNA binding, high-throughput direct assay, PMID 40015273
- SPOM_SPBPB21E7.09 (SPBPB21E7.09), L-asparaginase: target of RNA polymerase II cis-regulatory region sequence-specific DNA binding, high-throughput direct assay, PMID 40015273
- grt1 (SPBPB8B6.04c), transcription factor Grt1: target of RNA polymerase II cis-regulatory region sequence-specific DNA binding, high-throughput direct assay, PMID 40015273
- rpl2302 (SPCC1322.11), 60S ribosomal protein L23: target of RNA polymerase II cis-regulatory region sequence-specific DNA binding, high-throughput direct assay, PMID 40015273
- SPOM_SPNCRNA.1013 (SPNCRNA.1013), ncRNA: target of RNA polymerase II cis-regulatory region sequence-specific DNA binding, high-throughput direct assay, PMID 40015273
- SPOM_SPNCRNA.1014 (SPNCRNA.1014), ncRNA: target of RNA polymerase II cis-regulatory region sequence-specific DNA binding, high-throughput direct assay, PMID 40015273
- SPOM_SPNCRNA.1122 (SPNCRNA.1122), ncRNA: target of RNA polymerase II cis-regulatory region sequence-specific DNA binding, high-throughput direct assay, PMID 40015273
- SPOM_SPNCRNA.1156 (SPNCRNA.1156), ncRNA: target of RNA polymerase II cis-regulatory region sequence-specific DNA binding, high-throughput direct assay, PMID 40015273
- SPOM_SPNCRNA.1157 (SPNCRNA.1157), ncRNA: target of RNA polymerase II cis-regulatory region sequence-specific DNA binding, high-throughput direct assay, PMID 40015273
- SPOM_SPNCRNA.1301 (SPNCRNA.1301), ncRNA: target of RNA polymerase II cis-regulatory region sequence-specific DNA binding, high-throughput direct assay, PMID 40015273
- nam2 (SPNCRNA.1366), ncRNA: target of RNA polymerase II cis-regulatory region sequence-specific DNA binding, high-throughput direct assay, PMID 40015273
- SPOM_SPNCRNA.1367 (SPNCRNA.1367), ncRNA: target of RNA polymerase II cis-regulatory region sequence-specific DNA binding, high-throughput direct assay, PMID 40015273
- SPOM_SPNCRNA.1370 (SPNCRNA.1370), ncRNA: target of RNA polymerase II cis-regulatory region sequence-specific DNA binding, high-throughput direct assay, PMID 40015273
- SPOM_SPNCRNA.1389 (SPNCRNA.1389), ncRNA: target of RNA polymerase II cis-regulatory region sequence-specific DNA binding, high-throughput direct assay, PMID 40015273
- SPOM_SPNCRNA.1390 (SPNCRNA.1390), ncRNA: target of RNA polymerase II cis-regulatory region sequence-specific DNA binding, high-throughput direct assay, PMID 40015273
- SPOM_SPNCRNA.1391 (SPNCRNA.1391), ncRNA: target of RNA polymerase II cis-regulatory region sequence-specific DNA binding, high-throughput direct assay, PMID 40015273
- SPOM_SPNCRNA.1425 (SPNCRNA.1425), ncRNA: target of RNA polymerase II cis-regulatory region sequence-specific DNA binding, high-throughput direct assay, PMID 40015273
- SPOM_SPNCRNA.1443 (SPNCRNA.1443), ncRNA: target of RNA polymerase II cis-regulatory region sequence-specific DNA binding, high-throughput direct assay, PMID 40015273
- SPOM_SPNCRNA.253 (SPNCRNA.253), ncRNA: target of RNA polymerase II cis-regulatory region sequence-specific DNA binding, high-throughput direct assay, PMID 40015273
- SPOM_SPNCRNA.282 (SPNCRNA.282), ncRNA: target of RNA polymerase II cis-regulatory region sequence-specific DNA binding, high-throughput direct assay, PMID 40015273
- prl34 (SPNCRNA.34), ncRNA: target of RNA polymerase II cis-regulatory region sequence-specific DNA binding, high-throughput direct assay, PMID 40015273
- SPOM_SPNCRNA.622 (SPNCRNA.622), ncRNA: target of RNA polymerase II cis-regulatory region sequence-specific DNA binding, high-throughput direct assay, PMID 40015273
- SPOM_SPNCRNA.917 (SPNCRNA.917), ncRNA: target of RNA polymerase II cis-regulatory region sequence-specific DNA binding, high-throughput direct assay, PMID 40015273
- SPOM_SPNCRNA.92 (SPNCRNA.92), ncRNA: target of RNA polymerase II cis-regulatory region sequence-specific DNA binding, high-throughput direct assay, PMID 40015273
- SPOM_SPNCRNA.93 (SPNCRNA.93), ncRNA: target of RNA polymerase II cis-regulatory region sequence-specific DNA binding, high-throughput direct assay, PMID 40015273
- SPOM_SPNCRNA.96 (SPNCRNA.96), ncRNA: target of RNA polymerase II cis-regulatory region sequence-specific DNA binding, high-throughput direct assay, PMID 40015273
- SPOM_SPNCRNA.989 (SPNCRNA.989), ncRNA: target of RNA polymerase II cis-regulatory region sequence-specific DNA binding, high-throughput direct assay, PMID 40015273
- SPOM_SPNCRNA.990 (SPNCRNA.990), ncRNA: target of RNA polymerase II cis-regulatory region sequence-specific DNA binding, high-throughput direct assay, PMID 40015273
- SPOM_SPNCRNA.995 (SPNCRNA.995), ncRNA: target of RNA polymerase II cis-regulatory region sequence-specific DNA binding, high-throughput direct assay, PMID 40015273
- SPOM_SPNCRNA.996 (SPNCRNA.996), ncRNA: target of RNA polymerase II cis-regulatory region sequence-specific DNA binding, high-throughput direct assay, PMID 40015273
